Organism: Homo sapiens

Regulation collected from pathway and interaction resources:
1. ERBIN (Erbin) acts on [this gene product] [ELM, HPRD, PDZBase; PMID 10896674, 11729199, 11821434, 22889411, 24550280]
2. ABL1 (Tyrosine-protein kinase ABL1) acts on [this gene product] [HPRD, PhosphoPoint, REACH; PMID 11891774, 24412473]
3. CDK5 (Cyclin-dependent kinase 5) activates [this gene product] [REACH, SIGNOR; PMID 28603076, 20573893]
4. FYN (Tyrosine-protein kinase Fyn) acts on [this gene product] [HPRD, PhosphoPoint, SPIKE; PMID 12835311, 16713569]
5. GSK3B (Glycogen synthase kinase-3 beta) inhibits [this gene product] [NetworKIN, SIGNOR, iPTMnet; PMID 17570479, 20623542]
6. AKT1 (RAC-alpha serine/threonine-protein kinase) acts on [this gene product] [InnateDB, iPTMnet; PMID 17993462]
7. ATM (Serine-protein kinase ATM) acts on [this gene product] [SPIKE; PMID 17525332]
8. LCK (Tyrosine-protein kinase Lck) acts on [this gene product] [HPRD, PhosphoPoint; PMID 12835311]
9. MAGI2 (Membrane-associated guanylate kinase, WW and PDZ domain-containing protein 2) acts on [this gene product] [HPRD, PDZBase; PMID 10080919]
10. SRC (Proto-oncogene tyrosine-protein kinase Src) activates [this gene product] [REACH, SIGNOR; PMID 24412473]
11. E2F1 (Transcription factor E2F1) induces transcription of [this gene product] [ExTRI, NTNU.Curated, PAZAR, SIGNOR, TFactS, DoRothEA confidence A; PMID 18302937, 21106062]
12. CTNNB1 (Catenin beta-1) induces transcription of [this gene product] [TFactS; PMID 12782598]
13. E2F4 (Transcription factor E2F4) regulates transcription of [this gene product] [HTRIdb; PMID 17531812]
14. ESR1 (Estrogen receptor) regulates transcription of [this gene product] [HTRIdb, PAZAR, ReMap, DoRothEA confidence B; PMID 18414489]
15. HES1 (Transcription factor HES-1) represses transcription of [this gene product] [ExTRI, SIGNOR, TFactS, DoRothEA confidence D; PMID 21106062]
16. PAX6 (Paired box protein Pax-6) induces transcription of [this gene product] [ExTRI, SIGNOR, TFe, DoRothEA confidence A; PMID 16973151]
17. hsa-miR-218 targets the mRNA of [this gene product] [miRTarBase; PMID 31520422]
18. Phosphorylation at Tyr1154 by SRC [REACH, SIGNOR; PMID 24412473]
19. Phosphorylation at Tyr1157 by SRC [REACH, SIGNOR; PMID 24412473]
20. Binding partners, no direction known: DLG1 [HINT, IntAct; PMID 24550280, 30126976]; LRRC7 [ELM, HINT, HPRD, Lit-BM-17; PMID 10896674, 11729199, 11821434, 22889411, 24550280]; PDZD2 [HPRD, Lit-BM-17; PMID 10896674]; PSEN1 [DIP, HINT, HPRD, Lit-BM-17, MPPI; PMID 10208590, 10037471, 9223106]; PSEN2 [HPRD, MPPI; PMID 10037471]; SCRIB [HINT, IntAct; PMID 24550280, 30126976]; SCRIB [HINT, IntAct; PMID 24550280, 30126976]

Intercellular roles and location: cell adhesion, intracellular

Target: CTNND2
Identifier: Q9UQB3
Protein name: Catenin delta-2